Biosynthetic pathway of Type A and Type B trichothecenes (modified from )
Stereoselective Luche Reduction of Deoxynivalenol and Three of Its Acetylated Derivatives at C8. Philipp Fruhmann, et al. Toxins (Basel). 2014 Jan;6(1):325-336. PMC3920264, S1

.Biosynthetic pathway of Type A and Type B trichothecenes (modified from []). F. graminearum (Fg) and F. sporotrichioides (Fs) gene products catalyzing the reactions are indicated.
